Lipopolysaccharides (part 42 of 46)
Homo sapiens, Comparative Toxicogenomics Database, MeSH D008070

- Lipopolysaccharides results in increased cell-cell adhesion, in HL-60 Cells (PMID 27183587)
- MAVS protein affects the reaction [Lipopolysaccharides results in increased cell-cell adhesion], in HL-60 Cells (PMID 27183587)
- RELA protein affects the reaction [Lipopolysaccharides results in increased cell-cell adhesion], in HL-60 Cells (PMID 27183587)
- RIGI protein affects the reaction [Lipopolysaccharides results in increased cell-cell adhesion], in HL-60 Cells (PMID 27183587)
- RIGI protein affects the reaction [TLR4 protein affects the reaction [Lipopolysaccharides results in increased cell-cell adhesion]], in HL-60 Cells (PMID 27183587)
- TLR4 protein affects the reaction [Lipopolysaccharides results in increased cell-cell adhesion], in HL-60 Cells (PMID 27183587)
- TLR4 protein affects the reaction [RIGI protein affects the reaction [Lipopolysaccharides results in increased cell-cell adhesion]], in HL-60 Cells (PMID 27183587)
- 2-(4-morpholinyl)-8-phenyl-4H-1-benzopyran-4-one inhibits the reaction [[Lipopolysaccharides results in increased cell-cell signaling via exosome] which results in increased expression of HIF1A protein], in Bronchi, Epithelial Cells, Cell Line, Transformed (PMID 34978009)
- 2-(4-morpholinyl)-8-phenyl-4H-1-benzopyran-4-one inhibits the reaction [[Lipopolysaccharides results in increased cell-cell signaling via exosome] which results in increased expression of VEGFA protein], in Bronchi, Epithelial Cells, Cell Line, Transformed (PMID 34978009)
- [Lipopolysaccharides results in increased cell-cell signaling via exosome] which results in increased expression of HIF1A protein, in Bronchi, Epithelial Cells, Cell Line, Transformed (PMID 34978009)
- [Lipopolysaccharides results in increased cell-cell signaling via exosome] which results in increased expression of VEGFA protein, in Bronchi, Epithelial Cells, Cell Line, Transformed (PMID 34978009)
- Dobutamine inhibits the reaction [Lipopolysaccharides results in increased cell chemotaxis], in Monocytes, Cell Line (PMID 12818967)
- [Lipopolysaccharides co-treated with Adenosine Triphosphate] promotes the reaction [Nicotine results in increased cell chemotaxis], in A549 Cells (PMID 35131329)
- [Lipopolysaccharides co-treated with Adenosine Triphosphate] promotes the reaction [Nicotine results in increased cell chemotaxis], in Lung, Cell Line, Tumor (PMID 35131329)
- [Lipopolysaccharides co-treated with Adenosine Triphosphate] results in increased cell chemotaxis, in Lung, Cell Line, Tumor (PMID 35131329)
- [Lipopolysaccharides co-treated with Adenosine Triphosphate] results in increased cell chemotaxis, in A549 Cells (PMID 35131329)
- Lipopolysaccharides results in increased cell chemotaxis, in Monocytes, Cell Line (PMID 12818967)
- Nicotine promotes the reaction [[Lipopolysaccharides co-treated with Adenosine Triphosphate] results in increased cell chemotaxis], in Lung, Cell Line, Tumor (PMID 35131329)
- Nicotine promotes the reaction [[Lipopolysaccharides co-treated with Adenosine Triphosphate] results in increased cell chemotaxis], in A549 Cells (PMID 35131329)
- 9-phenanthrol inhibits the reaction [Lipopolysaccharides results in increased cell death], in Human Umbilical Vein Endothelial Cells (PMID 21565835)
- Cilostazol inhibits the reaction [Lipopolysaccharides results in increased cell death], in Human Umbilical Vein Endothelial Cells (PMID 16822680)
- Glyburide inhibits the reaction [Lipopolysaccharides results in increased cell death], in Human Umbilical Vein Endothelial Cells (PMID 21565835)
- imeglimin inhibits the reaction [Lipopolysaccharides results in increased cell death], in Macrophages, THP-1 Cells (PMID 38677784)
- [Lipopolysaccharides co-treated with Adenosine Triphosphate] results in increased cell death, in Nasopharynx, Cell Line, Tumor (PMID 31993881)
- Lipopolysaccharides inhibits the reaction [Sirolimus results in increased cell death], in Monocytes (PMID 16686757)
- Lipopolysaccharides results in increased cell death, in Gingiva, Fibroblasts, Cells, Cultured (PMID 11245857)
- Lipopolysaccharides results in increased cell death, in Human Umbilical Vein Endothelial Cells (PMID 16822680, 21565835)
- Lipopolysaccharides results in increased cell death, in Macrophages, THP-1 Cells (PMID 38677784)
- [Lipopolysaccharides results in increased secretion of CSF2 protein] inhibits the reaction [Sirolimus results in increased cell death], in Monocytes (PMID 16686757)
- Nifedipine inhibits the reaction [Lipopolysaccharides results in increased cell death], in Gingiva, Fibroblasts, Cells, Cultured (PMID 11245857)
- [nimesulide co-treated with TNF protein co-treated with IFNG protein co-treated with IL1A protein co-treated with IL6 protein co-treated with Lipopolysaccharides] results in increased cell death, in Hep G2 Cells (PMID 28733206)
- [TNF protein co-treated with IFNG protein co-treated with IL1A protein co-treated with IL6 protein co-treated with Lipopolysaccharides] promotes the reaction [nefazodone results in increased cell death], in Hep G2 Cells (PMID 28733206)
- [trovafloxacin co-treated with TNF protein co-treated with IFNG protein co-treated with IL1A protein co-treated with IL6 protein co-treated with Lipopolysaccharides] results in increased cell death, in Hep G2 Cells (PMID 28733206)
- TRPM4 protein affects the reaction [Lipopolysaccharides results in increased cell death], in Human Umbilical Vein Endothelial Cells (PMID 21565835)
- [usnic acid co-treated with Lipopolysaccharides] results in increased cell death, in Hep G2 Cells (PMID 22777745)
- Calcitriol inhibits the reaction [Lipopolysaccharides results in increased cell differentiation], in Dendritic Cells (PMID 10679076)
- Lipopolysaccharides results in increased cell differentiation, in Dendritic Cells (PMID 10679076)
- Lipopolysaccharides results in decreased cell migration, in Placenta, Trophoblasts, Cell Line, Spheroids, Cellular (PMID 31471547)
- Lipopolysaccharides results in increased cell migration, in Prostate, Cell Line, Tumor (PMID 25069516)
- Lipopolysaccharides results in increased cell migration, in HT29 Cells (PMID 31442584)
- Lipopolysaccharides results in increased cell migration, in HCT116 Cells (PMID 31442584)
- Resveratrol inhibits the reaction [Lipopolysaccharides results in increased cell migration], in Prostate, Cell Line, Tumor (PMID 25069516)
- 3-methyladenine promotes the reaction [Lipopolysaccharides results in decreased cell population proliferation], in Lung, Cell Line, Tumor (PMID 28245985)
- 4-phenylbutyric acid inhibits the reaction [Lipopolysaccharides results in decreased cell population proliferation], in Lung, Cell Line, Tumor (PMID 28245985)
- Lipopolysaccharides inhibits the reaction [4-amino-1,8-naphthalimide promotes the reaction [Arsenic Trioxide results in decreased cell population proliferation]], in Hep G2 Cells (PMID 25972196)
- Lipopolysaccharides inhibits the reaction [Arsenic Trioxide results in decreased cell population proliferation], in Hep G2 Cells (PMID 25972196)
- Lipopolysaccharides results in decreased cell population proliferation, in Lung, Epithelial Cells, Cell Line, Tumor (PMID 23363613)
- Lipopolysaccharides results in decreased cell population proliferation, in Lung, Cell Line, Tumor (PMID 28245985)
- [NAT10 protein affects the susceptibility to Lipopolysaccharides] which affects cell population proliferation, in A549 Cells (PMID 35877022)
- [NAT10 protein affects the susceptibility to Lipopolysaccharides] which affects cell population proliferation, in Lung, Cell Line, Tumor (PMID 35877022)
- Niacinamide promotes the reaction [Lipopolysaccharides results in decreased cell population proliferation], in Lung, Epithelial Cells, Cell Line, Tumor (PMID 23363613)
- Resveratrol inhibits the reaction [Lipopolysaccharides results in decreased cell population proliferation], in Lung, Epithelial Cells, Cell Line, Tumor (PMID 23363613)
- Lipopolysaccharides affects cellular cadmium ion homeostasis, in THP-1 Cells (PMID 27496894)
- Lipopolysaccharides affects cellular cadmium ion homeostasis, in THP-1 Cells, Macrophages (PMID 27496894)
- [Lipopolysaccharides affects cellular cadmium ion homeostasis] which results in increased abundance of Cadmium, in THP-1 Cells, Macrophages (PMID 27496894)
- [Lipopolysaccharides affects cellular cadmium ion homeostasis] which results in increased import of Cadmium, in THP-1 Cells (PMID 27496894)
- alpha-cyano-(3,4-dihydroxy)-N-benzylcinnamide promotes the reaction [daphnetin inhibits the reaction [Lipopolysaccharides results in decreased cellular metabolic process]], in Caco-2 Cells (PMID 37209277)
- daphnetin inhibits the reaction [Lipopolysaccharides results in decreased cellular metabolic process], in Caco-2 Cells (PMID 37209277)
- ERRFI1 protein affects the reaction [MIR152 mRNA affects the reaction [Lipopolysaccharides results in decreased cellular metabolic process]], in Kidney Tubules, Epithelial Cells, Cell Line (PMID 32583487)
- ERRFI1 protein affects the reaction [MIR152 mRNA affects the reaction [Lipopolysaccharides results in decreased cellular metabolic process]], in HEK293 Cells (PMID 32583487)
- ethyl 6-(N-(2-chloro-4-fluorophenyl)sulfamoyl)cyclohex-1-ene-1-carboxylate inhibits the reaction [RNF31 protein inhibits the reaction [TNFAIP3 protein inhibits the reaction [Lipopolysaccharides results in decreased cellular metabolic process]]], in Liver, Cell Line (PMID 34416243)
- FANCA mRNA alternative form affects the reaction [Lipopolysaccharides results in decreased cellular metabolic process], in Kidney Tubules, Proximal, Cell Line, Transformed (PMID 37483096)
- HDAC5 protein inhibits the reaction [semaglutide inhibits the reaction [Lipopolysaccharides results in decreased cellular metabolic process]], in Pulmonary Artery, Endothelial Cells (PMID 36075570)
- HOXA-AS2 inhibits the reaction [Lipopolysaccharides results in decreased cellular metabolic process], in Kidney Tubules, Proximal, Cell Line, Transformed (PMID 32048402)
- ITCH protein inhibits the reaction [Lipopolysaccharides results in decreased cellular metabolic process], in Chondrocytes, Cells, Cultured (PMID 35385713)
- JAG1 protein affects the reaction [Lipopolysaccharides results in decreased cellular metabolic process], in Chondrocytes, Cells, Cultured (PMID 35385713)
- JAG1 protein inhibits the reaction [ITCH protein inhibits the reaction [Lipopolysaccharides results in decreased cellular metabolic process]], in Chondrocytes, Cells, Cultured (PMID 35385713)
- [Lipopolysaccharides co-treated with Adenosine Triphosphate] promotes the reaction [Nicotine results in increased cellular metabolic process], in Lung, Cell Line, Tumor (PMID 35131329)
- [Lipopolysaccharides co-treated with Adenosine Triphosphate] promotes the reaction [Nicotine results in increased cellular metabolic process], in A549 Cells (PMID 35131329)
- [Lipopolysaccharides co-treated with Adenosine Triphosphate] results in decreased cellular metabolic process, in THP-1 Cells, Macrophages (PMID 34217685)
- [Lipopolysaccharides co-treated with Adenosine Triphosphate] results in increased cellular metabolic process, in A549 Cells (PMID 35131329)
- [Lipopolysaccharides co-treated with Adenosine Triphosphate] results in increased cellular metabolic process, in Lung, Cell Line, Tumor (PMID 35131329)
- Lipopolysaccharides results in decreased cellular metabolic process, in Kidney Tubules, Epithelial Cells, Cell Line (PMID 32583487)
- Lipopolysaccharides results in decreased cellular metabolic process, in HEK293 Cells (PMID 32583487)
- Lipopolysaccharides results in decreased cellular metabolic process, in Kidney Tubules, Proximal, Cell Line, Transformed (PMID 32048402, 37483096)
- Lipopolysaccharides results in decreased cellular metabolic process, in Liver, Cell Line (PMID 34416243)
- Lipopolysaccharides results in decreased cellular metabolic process, in A549 Cells (PMID 34687491)
- Lipopolysaccharides results in decreased cellular metabolic process, in Lung, Epithelial Cells, Cell Line (PMID 34687491)
- Lipopolysaccharides results in decreased cellular metabolic process, in Chondrocytes, Cells, Cultured (PMID 35385713)
- Lipopolysaccharides results in decreased cellular metabolic process, in Caco-2 Cells (PMID 37209277)
- Lipopolysaccharides results in decreased cellular metabolic process, in Urinary Bladder, Epithelial Cells, Cell Line, Tumor (PMID 37702107)
- Lipopolysaccharides results in decreased cellular metabolic process, in Pulmonary Artery, Endothelial Cells (PMID 36075570)
- Lipopolysaccharides results in decreased cellular metabolic process, in Bronchi, Epithelial Cells, Cell Line (PMID 38229325)
- Lipopolysaccharides results in decreased cellular metabolic process, in Mouth, Keratinocytes, Cells, Cultured (PMID 32329368)
- [Lipopolysaccharides results in decreased cellular response to gamma radiation] which results in increased cellular metabolic process, in HT29 Cells (PMID 31442584)
- [Lipopolysaccharides results in decreased cellular response to gamma radiation] which results in increased cellular metabolic process, in HCT116 Cells (PMID 31442584)
- lixisenatide inhibits the reaction [Lipopolysaccharides results in decreased cellular metabolic process], in Bronchi, Epithelial Cells, Cell Line (PMID 38229325)
- Luteolin inhibits the reaction [[Lipopolysaccharides co-treated with Adenosine Triphosphate] results in decreased cellular metabolic process], in THP-1 Cells, Macrophages (PMID 34217685)
- MIR106B mRNA inhibits the reaction [HOXA-AS2 inhibits the reaction [Lipopolysaccharides results in decreased cellular metabolic process]], in Kidney Tubules, Proximal, Cell Line, Transformed (PMID 32048402)
- MIR152 mRNA affects the reaction [Lipopolysaccharides results in decreased cellular metabolic process], in Kidney Tubules, Epithelial Cells, Cell Line (PMID 32583487)
- MIR152 mRNA affects the reaction [Lipopolysaccharides results in decreased cellular metabolic process], in HEK293 Cells (PMID 32583487)
- MIR17 affects the reaction [FANCA mRNA alternative form affects the reaction [Lipopolysaccharides results in decreased cellular metabolic process]], in Kidney Tubules, Proximal, Cell Line, Transformed (PMID 37483096)
- MIR17 inhibits the reaction [Lipopolysaccharides results in decreased cellular metabolic process], in Kidney Tubules, Proximal, Cell Line, Transformed (PMID 37483096)
- MIR22 inhibits the reaction [Quercetin inhibits the reaction [Lipopolysaccharides results in decreased cellular metabolic process]], in Mouth, Keratinocytes, Cells, Cultured (PMID 32329368)
- MIR98 affects the reaction [NEAT1 affects the reaction [Lipopolysaccharides results in decreased cellular metabolic process]], in A549 Cells (PMID 34687491)
- MIR98 affects the reaction [NEAT1 affects the reaction [Lipopolysaccharides results in decreased cellular metabolic process]], in Lung, Epithelial Cells, Cell Line (PMID 34687491)
- NEAT1 affects the reaction [Lipopolysaccharides results in decreased cellular metabolic process], in A549 Cells (PMID 34687491)
- NEAT1 affects the reaction [Lipopolysaccharides results in decreased cellular metabolic process], in Lung, Epithelial Cells, Cell Line (PMID 34687491)
- Nicotine promotes the reaction [[Lipopolysaccharides co-treated with Adenosine Triphosphate] results in increased cellular metabolic process], in A549 Cells (PMID 35131329)
- Nicotine promotes the reaction [[Lipopolysaccharides co-treated with Adenosine Triphosphate] results in increased cellular metabolic process], in Lung, Cell Line, Tumor (PMID 35131329)
- Quercetin inhibits the reaction [Lipopolysaccharides results in decreased cellular metabolic process], in Mouth, Keratinocytes, Cells, Cultured (PMID 32329368)
- REG3A protein inhibits the reaction [daphnetin inhibits the reaction [Lipopolysaccharides results in decreased cellular metabolic process]], in Caco-2 Cells (PMID 37209277)
- RNF31 protein affects the reaction [Lipopolysaccharides results in decreased cellular metabolic process], in Liver, Cell Line (PMID 34416243)
- RNF31 protein inhibits the reaction [TNFAIP3 protein inhibits the reaction [Lipopolysaccharides results in decreased cellular metabolic process]], in Liver, Cell Line (PMID 34416243)
- RNF31 protein promotes the reaction [Lipopolysaccharides results in decreased cellular metabolic process], in Liver, Cell Line (PMID 34416243)
- semaglutide inhibits the reaction [Lipopolysaccharides results in decreased cellular metabolic process], in Pulmonary Artery, Endothelial Cells (PMID 36075570)
- [Tetradecanoylphorbol Acetate co-treated with Calcimycin] inhibits the reaction [semaglutide inhibits the reaction [Lipopolysaccharides results in decreased cellular metabolic process]], in Pulmonary Artery, Endothelial Cells (PMID 36075570)
- TLR4 protein inhibits the reaction [NEAT1 affects the reaction [Lipopolysaccharides results in decreased cellular metabolic process]], in A549 Cells (PMID 34687491)
- TLR4 protein inhibits the reaction [NEAT1 affects the reaction [Lipopolysaccharides results in decreased cellular metabolic process]], in Lung, Epithelial Cells, Cell Line (PMID 34687491)
- TNFAIP3 protein affects the reaction [RNF31 protein affects the reaction [Lipopolysaccharides results in decreased cellular metabolic process]], in Liver, Cell Line (PMID 34416243)
- TNFAIP3 protein inhibits the reaction [Lipopolysaccharides results in decreased cellular metabolic process], in Liver, Cell Line (PMID 34416243)
- Tolterodine Tartrate inhibits the reaction [Lipopolysaccharides results in decreased cellular metabolic process], in Urinary Bladder, Epithelial Cells, Cell Line, Tumor (PMID 37702107)
- TRPM7 protein inhibits the reaction [MIR17 inhibits the reaction [Lipopolysaccharides results in decreased cellular metabolic process]], in Kidney Tubules, Proximal, Cell Line, Transformed (PMID 37483096)
- 3,4-dihydro-5-(4-(1-piperidinyl)butoxy)-1(2H)-isoquinolinone inhibits the reaction [[Lipopolysaccharides co-treated with IFNG protein] results in increased cellular nitrogen compound metabolic process], in Microglia, Cell Line, Tumor (PMID 23011206)
- 3,4-dihydro-5-(4-(1-piperidinyl)butoxy)-1(2H)-isoquinolinone inhibits the reaction [[[Lipopolysaccharides co-treated with IFNG protein] results in increased cellular nitrogen compound metabolic process] which results in increased abundance of Nitrites], in Microglia, Cell Line, Tumor (PMID 23011206)
- Carnosine inhibits the reaction [[Lipopolysaccharides co-treated with IFNG protein] results in increased cellular nitrogen compound metabolic process], in Microglia, Cell Line, Tumor (PMID 23011206)
- Carnosine inhibits the reaction [[[Lipopolysaccharides co-treated with IFNG protein] results in increased cellular nitrogen compound metabolic process] which results in increased abundance of Nitrites], in Microglia, Cell Line, Tumor (PMID 23011206)
- [Lipopolysaccharides co-treated with IFNG protein] results in increased cellular nitrogen compound metabolic process, in Microglia, Cell Line, Tumor (PMID 23011206)
- [[Lipopolysaccharides co-treated with IFNG protein] results in increased cellular nitrogen compound metabolic process] which results in increased abundance of Nitrites, in Microglia, Cell Line, Tumor (PMID 23011206)
- N-(oxo-5,6-dihydrophenanthridin-2-yl)-N,N-dimethylacetamide hydrochloride inhibits the reaction [[Lipopolysaccharides co-treated with IFNG protein] results in increased cellular nitrogen compound metabolic process], in Microglia, Cell Line, Tumor (PMID 23011206)
- N-(oxo-5,6-dihydrophenanthridin-2-yl)-N,N-dimethylacetamide hydrochloride inhibits the reaction [[[Lipopolysaccharides co-treated with IFNG protein] results in increased cellular nitrogen compound metabolic process] which results in increased abundance of Nitrites], in Microglia, Cell Line, Tumor (PMID 23011206)
- omega-N-Methylarginine inhibits the reaction [[Lipopolysaccharides co-treated with IFNG protein] results in increased cellular nitrogen compound metabolic process], in Microglia, Cell Line, Tumor (PMID 23011206)
- omega-N-Methylarginine inhibits the reaction [[[Lipopolysaccharides co-treated with IFNG protein] results in increased cellular nitrogen compound metabolic process] which results in increased abundance of Nitrites], in Microglia, Cell Line, Tumor (PMID 23011206)
- Trehalose inhibits the reaction [[Lipopolysaccharides co-treated with IFNG protein] results in increased cellular nitrogen compound metabolic process], in Microglia, Cell Line, Tumor (PMID 23011206)
- Trehalose inhibits the reaction [[[Lipopolysaccharides co-treated with IFNG protein] results in increased cellular nitrogen compound metabolic process] which results in increased abundance of Nitrites], in Microglia, Cell Line, Tumor (PMID 23011206)
- Lipopolysaccharides results in decreased cellular response to gamma radiation, in HT29 Cells (PMID 31442584)
- Lipopolysaccharides results in decreased cellular response to gamma radiation, in HCT116 Cells (PMID 31442584)
- Lipopolysaccharides results in increased cellular response to oxidative stress, in HT29 Cells (PMID 24001438)
- Plant Extracts inhibits the reaction [Lipopolysaccharides results in increased cellular response to oxidative stress], in HT29 Cells (PMID 24001438)
- [Lipopolysaccharides co-treated with Adenosine Triphosphate] affects cell volume homeostasis, in THP-1 Cells, Macrophages (PMID 34217685)
- Luteolin inhibits the reaction [[Lipopolysaccharides co-treated with Adenosine Triphosphate] affects cell volume homeostasis], in THP-1 Cells, Macrophages (PMID 34217685)
- Eucalyptol inhibits the reaction [Lipopolysaccharides results in increased columnar/cuboidal epithelial cell maturation], in Turbinates, Epithelium, Goblet Cells (PMID 26207629)
- Lipopolysaccharides results in increased columnar/cuboidal epithelial cell maturation, in Turbinates, Epithelium, Goblet Cells (PMID 26207629)
- cordycepin inhibits the reaction [[[Lipopolysaccharides results in increased expression of PTGS2 protein] which results in increased cyclooxygenase pathway] which results in increased abundance of Dinoprostone], in HCT116 Cells (PMID 30269738)
- dorsomorphin inhibits the reaction [[[Lipopolysaccharides results in increased expression of PTGS2 protein] which results in increased cyclooxygenase pathway] which results in increased abundance of Dinoprostone], in HCT116 Cells (PMID 30269738)
- [[Lipopolysaccharides results in increased expression of PTGS2 protein] which results in increased cyclooxygenase pathway] which results in increased abundance of Dinoprostone, in HCT116 Cells (PMID 30269738)
- [Curcumin results in increased expression of and results in increased activity of HMOX1 protein] inhibits the reaction [Lipopolysaccharides results in increased cytokine production involved in inflammatory response], in Monocytes (PMID 18357586)
- Lipopolysaccharides results in increased cytokine production involved in inflammatory response, in Monocytes (PMID 18357586)
- [CSF2 protein co-treated with IL4 protein co-treated with Lipopolysaccharides] results in increased dendritic cell differentiation, in Monocytes, Cells, Cultured (PMID 24514067)
- Lipopolysaccharides results in increased dendritic cell differentiation, in Bone Marrow, Dendritic Cells, Cells, Cultured (PMID 35781746)
- alpha-cyano-(3,4-dihydroxy)-N-benzylcinnamide promotes the reaction [daphnetin inhibits the reaction [[Lipopolysaccharides results in increased detection of oxidative stress] which results in increased abundance of Malondialdehyde]], in Caco-2 Cells (PMID 37209277)
- catalpol inhibits the reaction [[Lipopolysaccharides results in increased detection of oxidative stress] which results in increased abundance of Malondialdehyde], in Kidney Tubules, Proximal, Cell Line, Transformed (PMID 37436358)
- daphnetin inhibits the reaction [[Lipopolysaccharides results in increased detection of oxidative stress] which results in increased abundance of Malondialdehyde], in Caco-2 Cells (PMID 37209277)
- Lipopolysaccharides results in increased detection of oxidative stress, in Chondrocytes, Cell Line, Transformed (PMID 34791735)
- Lipopolysaccharides results in increased detection of oxidative stress, in Kidney Tubules, Proximal, Cell Line, Transformed (PMID 37436358)
- Lipopolysaccharides results in increased detection of oxidative stress, in Caco-2 Cells (PMID 37209277)
- [Lipopolysaccharides results in increased detection of oxidative stress] which results in increased abundance of Malondialdehyde, in Chondrocytes, Cell Line, Transformed (PMID 34791735)
- [Lipopolysaccharides results in increased detection of oxidative stress] which results in increased abundance of Malondialdehyde, in Kidney Tubules, Proximal, Cell Line, Transformed (PMID 37436358)
- [Lipopolysaccharides results in increased detection of oxidative stress] which results in increased abundance of Malondialdehyde, in Caco-2 Cells (PMID 37209277)
- [Lipopolysaccharides results in increased detection of oxidative stress] which results in increased abundance of Reactive Oxygen Species, in Chondrocytes, Cell Line, Transformed (PMID 34791735)
- Quercetin inhibits the reaction [[Lipopolysaccharides results in increased detection of oxidative stress] which results in increased abundance of Malondialdehyde], in Chondrocytes, Cell Line, Transformed (PMID 34791735)
- Quercetin inhibits the reaction [[Lipopolysaccharides results in increased detection of oxidative stress] which results in increased abundance of Reactive Oxygen Species], in Chondrocytes, Cell Line, Transformed (PMID 34791735)
- REG3A protein inhibits the reaction [daphnetin inhibits the reaction [[Lipopolysaccharides results in increased detection of oxidative stress] which results in increased abundance of Malondialdehyde]], in Caco-2 Cells (PMID 37209277)
- SIRT1 protein affects the reaction [catalpol inhibits the reaction [[Lipopolysaccharides results in increased detection of oxidative stress] which results in increased abundance of Malondialdehyde]], in Kidney Tubules, Proximal, Cell Line, Transformed (PMID 37436358)
- [usnic acid co-treated with Lipopolysaccharides] results in increased detection of oxidative stress, in Hep G2 Cells (PMID 22777745)
- 2-acetoxy-5-(2-4-(trifluoromethyl)phenethylamino)benzoic acid inhibits the reaction [Lipopolysaccharides results in increased DNA modification], in Pancreatic Ducts, Epithelial Cells, Cell Line, Tumor (PMID 22575522)
- 2-acetoxy-5-(2-4-(trifluoromethyl)phenethylamino)benzoic acid inhibits the reaction [[Lipopolysaccharides results in increased DNA modification] which results in increased abundance of 8-Hydroxy-2'-Deoxyguanosine], in Pancreatic Ducts, Epithelial Cells, Cell Line, Tumor (PMID 22575522)
- Lipopolysaccharides results in increased DNA modification, in Pancreatic Ducts, Epithelial Cells, Cell Line, Tumor (PMID 22575522)
- Lipopolysaccharides results in increased DNA modification, in Urinary Bladder, Epithelial Cells, Cell Line, Tumor (PMID 38009396)
- [Lipopolysaccharides results in increased DNA modification] which results in increased abundance of 8-Hydroxy-2'-Deoxyguanosine, in Pancreatic Ducts, Epithelial Cells, Cell Line, Tumor (PMID 22575522)
- [Lipopolysaccharides results in increased DNA modification] which results in increased abundance of 8-Hydroxy-2'-Deoxyguanosine, in Urinary Bladder, Epithelial Cells, Cell Line, Tumor (PMID 38009396)
- Lipopolysaccharides results in decreased epithelial cell-cell adhesion, in Nasal Mucosa, Cells, Cultured (PMID 39529574)
- [Lipopolysaccharides results in decreased epithelial cell-cell adhesion] which results in increased transport of fluorescein isothiocyanate dextran, in Nasal Mucosa, Cells, Cultured (PMID 39529574)
- Lipopolysaccharides results in increased epithelial to mesenchymal transition, in Prostate, Cell Line, Tumor (PMID 25069516)
- Resveratrol inhibits the reaction [Lipopolysaccharides results in increased epithelial to mesenchymal transition], in Prostate, Cell Line, Tumor (PMID 25069516)
- [Lipopolysaccharides co-treated with IFNG protein] results in increased establishment of cell polarity, in Macrophages (PMID 27224998)
- [[Lipopolysaccharides co-treated with IFNG protein] results in increased establishment of cell polarity] which results in increased expression of IL1B protein, in Macrophages (PMID 27224998)
- [[Lipopolysaccharides co-treated with IFNG protein] results in increased establishment of cell polarity] which results in increased expression of TNF mRNA, in Macrophages (PMID 27224998)
- Particulate Matter affects the reaction [[[Lipopolysaccharides co-treated with IFNG protein] results in increased establishment of cell polarity] which results in increased expression of TNF mRNA], in Macrophages (PMID 27224998)
- [[Particulate Matter co-treated with Lipopolysaccharides co-treated with IFNG protein] results in increased establishment of cell polarity] which results in increased expression of TNF mRNA, in Macrophages (PMID 27224998)
- [[Vehicle Emissions co-treated with Lipopolysaccharides co-treated with IFNG protein] results in increased establishment of cell polarity] which results in increased expression of TNF mRNA, in Macrophages (PMID 27224998)
- irosustat inhibits the reaction [Lipopolysaccharides promotes the reaction [[Estrogens, Conjugated (USP) results in increased abundance of Estradiol] which results in increased estradiol secretion]], in Hepatocytes, Cells, Cultured (PMID 31217279)
- irosustat inhibits the reaction [Lipopolysaccharides promotes the reaction [Estrogens, Conjugated (USP) results in increased estradiol secretion]], in Hepatocytes, Cells, Cultured (PMID 31217279)
- Lipopolysaccharides promotes the reaction [[Estrogens, Conjugated (USP) results in increased abundance of Estradiol] which results in increased estradiol secretion], in Hepatocytes, Cells, Cultured (PMID 31217279)
